TAS2R30
Class: G protein-coupled receptor
Family: Taste 2 receptors
Genes: human TAS2R30

Ligands:
absinthin (agonist; pEC50 6.4; human; PMID 20022913)
amarogentin (agonist; pEC50 6.4; human; PMID 26406243)
denatonium (agonist; pEC50 6.6; human; PMID 20022913)